Curated chemical-gene interactions, Comparative Toxicogenomics Database
Organism: Rattus norvegicus

Interactions in context:
- the compound binds to and results in decreased activity of NR3C2 protein (PMID 22074142)

Compound: 6-(1-(4-fluoro-2-methylphenyl)-3-(trifluoromethyl)-1H-pyrazol-5-yl)-2H-1,4-benzoxazin-3(4H)-one (MeSH C570543)
